Organism: Mus musculus

Ligands in cell-cell communication lists:
1. Agt (Angiotensinogen): listed by NicheNet v1; predicted
2. Apln (Apelin): listed by NicheNet v1; predicted
3. Ccl19 (C-C motif chemokine 19): listed by NicheNet v1; predicted
4. Ccl20 (C-C motif chemokine 20): listed by NicheNet v1; predicted
5. Ccl21a (C-C motif chemokine 21a): listed by NicheNet v1; predicted
6. Ccl25 (C-C motif chemokine 25): listed by NicheNet v1; predicted
7. Ccl28 (C-C motif chemokine 28): listed by NicheNet v1; predicted
8. Ccl5 (C-C motif chemokine 5): listed by NicheNet v1; predicted
9. Cort (Cortistatin): listed by NicheNet v1; predicted
10. Cxcl1 (Growth-regulated alpha protein): listed by NicheNet v1; predicted
11. Cxcl10 (C-X-C motif chemokine 10): listed by NicheNet v1; predicted
12. Cxcl11 (C-X-C motif chemokine 11): listed by NicheNet v1; predicted
13. Cxcl12 (Stromal cell-derived factor 1): listed by NicheNet v1; predicted
14. Cxcl13 (C-X-C motif chemokine 13): listed by NicheNet v1; predicted
15. Cxcl16 (C-X-C motif chemokine 16): listed by NicheNet v1; predicted
16. Cxcl2 (C-X-C motif chemokine 2): listed by NicheNet v1; predicted
17. Cxcl5 (C-X-C motif chemokine 5): listed by NicheNet v1; predicted
18. Cxcl9 (C-X-C motif chemokine 9): listed by NicheNet v1; predicted
19. Gal (Galanin peptides): listed by NicheNet v1; predicted
20. Gm13306: listed by NicheNet v1; predicted
21. Hc: listed by NicheNet v1; predicted
22. Insl5 (Insulin-like peptide INSL5): listed by NicheNet v1; predicted
23. Npy (Pro-neuropeptide Y): listed by NicheNet v1; predicted
24. Pdyn (Proenkephalin-B): listed by NicheNet v1; predicted
25. Penk (Proenkephalin-A): listed by NicheNet v1; predicted
26. Pf4 (Platelet factor 4): listed by NicheNet v1; predicted
27. Pmch (Pro-MCH): listed by NicheNet v1; predicted
28. Pnoc (Prepronociceptin): listed by NicheNet v1; predicted
29. Pomc (Pro-opiomelanocortin): listed by NicheNet v1; predicted
30. Ppbp: listed by NicheNet v1; predicted
31. Ppy (Pancreatic polypeptide prohormone): listed by NicheNet v1; predicted
32. Pyy (Peptide YY): listed by NicheNet v1; predicted
33. Rln3 (Relaxin-3): listed by NicheNet v1; predicted
34. Saa1 (Serum amyloid A-1 protein): listed by NicheNet v1; predicted
35. Sst (Somatostatin): listed by NicheNet v1; predicted

Receptor: Tas2r126